The TMEM70 (TMEM70) Family (TC 8.A.96)

Transporter Classification Database family. Class 8: Accessory Factors Involved in Transport; subclass 8.A: Auxiliary transport proteins. 13 transport systems.

8.A.96.1.1  Mitochondrial TMEM70 with 260 aas and 2 (or 3) TMSs. Involved in F-type ATPase biogenesis in higher eukaryotes (Houstek et al. 2009). TMEM70 downregulation downregulated the mitochondrial ATPase, ATPB, but upregulated glycolysis-related glucose transporter member 1 (GLUT1) and glucose-6-phosphate dehydrogenase, suggesting a metabolic shift from oxidative phosphorylation to glycolysis, known as the Warburg effect (Mizukami et al. 2017).
Example: TMEM70 in Homo sapiens
Protein: TMEM70 (Q9BUB7) - Transmembrane protein 70, mitochondrial - Homo sapiens (Human) - 2 TMS - Mitochondrion inner membrane / Multi-pass membrane protein

8.A.96.1.2  TMEM70 homologue of 240 aas and 2 TMSs.
Example: TMEM70 of Anopheles gambiae (African malaria mosquito)
Protein: Q7Q817 - AGAP004903-PA - Anopheles gambiae (African malaria mosquito) - 2 TMS

8.A.96.1.3  TMEM70 of 248 aas and 2 TMSs.
Example: TMEM70 of Clonorchis sinensis (Chinese liver fluke)
Protein: H2KP18 - Transmembrane protein 70 homolog mitochondrial - Clonorchis sinensis (Chinese liver fluke) - 2 TMS

8.A.96.1.4  TMEM70 homologue of 148 aas and 2 TMSs.
Example: TMEM70 of Strongylocentrotus purpuratus (Purple sea urchin)
Protein: W4XFM6 - Uncharacterized protein - Strongylocentrotus purpuratus (Purple sea urchin) - 2 TMS

8.A.96.1.5  TMEM70 homologue of 260 aas and 2 TMSs.
Example: TMEM70 of Oryza sativa (Rice)
Protein: Q84T82 - Expressed protein - Oryza sativa subsp. japonica (Rice) - 2 TMS

8.A.96.1.6  TMEM70 homologue of 214 aas and 2 TMSs.
Example: TMEM70 of Necator americanus (Human hookworm)
Protein: W2T302 - Uncharacterized protein - Necator americanus (Human hookworm) - 2 TMS

8.A.96.1.7  TMEM70 homologue of 256 aas and 2 TMSs.
Example: TMEM70 homologue of Ciona intestinalis (Transparent sea squirt) (Ascidia intestinalis)
Protein: H2XN70 - Uncharacterized protein - Ciona intestinalis (Transparent sea squirt) - 2 TMS

8.A.96.1.8  TMEM70 homologue of 286 aas and 2 TMSs.
Example: TMEM70 of Acanthamoeba castellanii
Protein: ACA1_171850 (L8HJR3) - Uncharacterized protein - Acanthamoeba castellanii str. Neff - 1 TMS

8.A.96.2.1  TMEM70 homologue of 130 aas and 2 TMSs.
Example: TMEM70 of Streptomyces scabiei
Protein: D6EDW9 - Uncharacterized protein - Streptomyces lividans TK24 - 2 TMS

8.A.96.2.2  TMEM70 homologue of 74 aas and 2 TMSs.
Example: TMEM70 of Nocardiopsis dassonvillei (Actinomadura dassonvillei)
Protein: D7B8V2 - Uncharacterized protein - Nocardiopsis dassonvillei (strain ATCC 23218 / DSM 43111 / CIP 107115 / JCM 7437 / KCTC 9190 / NBRC 14626 / NCTC 10488 / NRRL B-5397 / IMRU 509) - 2 TMS

8.A.96.2.3  TMEM70 homologue of 68 aas and 2 TMSs.
Example: TMEM70 homologue of Thermomonospora curvata
Protein: D1A2A3 - Uncharacterized protein - Thermomonospora curvata (strain ATCC 19995 / DSM 43183 / JCM 3096 / NBRC 15933 / NCIMB 10081 / Henssen B9) - 2 TMS

8.A.96.3.1  DUF1499 domain-containing protein of 310 aas and 3 TMSs.
Example: DUF1499 protein of Agrobacterium radiobacter
Protein: B9JAU1 - Uncharacterized protein - Agrobacterium radiobacter (strain K84 / ATCC BAA-868) - 3 TMS

8.A.96.3.2  Uncharacterized protein of 282 aas and 3 TMSs.
Example: UP of Brucella abortus
Protein: C4IPG9 - Uncharacterized protein - Brucella abortus str. 2308 A - 3 TMS